EC 4.2.1.119: enoyl-CoA hydratase 2

Other names: 2-enoyl-CoA hydratase 2; D-3-hydroxyacyl-CoA hydro-lyase; D-specific 2-trans-enoyl-CoA hydratase; ECH2
Class: Lyases (EC 4.-.-.-) > Carbon-oxygen lyases (EC 4.2.-.-) > Hydro-lyases (EC 4.2.1.-)
Reaction catalysed:
- a (3R)-3-hydroxyacyl-CoA = a (2E)-enoyl-CoA + H2O
Rhea reactions: a (3R)-3-hydroxyacyl-CoA = a (2E)-enoyl-CoA + H2O (RHEA:26526)
Comments:
- This enzyme catalyzes a hydration step in peroxisomal beta-oxidation.
- The human multifunctional enzyme type 2 (MFE-2) is a 79000 Da enzyme composed of three functional units: (3R)-hydroxyacyl-CoA dehydrogenase, 2-enoyl-CoA hydratase 2 and sterol carrier protein 2-like units.
- The enzymes from Aeromonas caviae and Arabidopsis thaliana are monofunctional enzymes.
- 2-enoyl-CoA hydratase 3 from Candida tropicalis is a part from multifunctional enzyme type 2.
Pathways recorded on its proteins:
- Lipid metabolism; fatty acid beta-oxidation (8)

Swiss-Prot proteins (16 in 14 organisms):
- Aeromonas caviae (Aeromonas punctata): phaJ (O32472)
- Arabidopsis thaliana (Mouse-ear cress): ECH2 (Q8VYI3)
- Candida tropicalis (Yeast): P22414
- Dictyostelium discoideum (Social amoeba): mfeB (Q54XZ0)
- Drosophila melanogaster (Fruit fly): Mfe2 (Q9VXJ0)
- Homo sapiens (Human): HSD17B4 (P51659)
- Mus musculus (Mouse): Hsd17b4 (P51660)
- Mycobacterium bovis (strain ATCC BAA-935 / AF2122/97): htdZ (Q7U2S5)
- Mycobacterium tuberculosis (strain ATCC 25618 / H37Rv): htdX (O53664), htdY (I6YBZ8), htdZ (P9WNP3)
- Mycobacterium tuberculosis (strain CDC 1551 / Oshkosh): htdZ (P9WNP2)
- Neurospora crassa (strain ATCC 24698 / 74-OR23-1A / CBS 708.71 / DSM 1257 / FGSC 987): fox-2 (Q01373)
- Rattus norvegicus (Rat): Hsd17b4 (P97852)
- Rhodospirillum rubrum (strain ATCC 11170 / ATH 1.1.1 / DSM 467 / LMG 4362 / NCIMB 8255 / S1): phaJ (Q2RQ36)
- Saccharomyces cerevisiae (strain ATCC 204508 / S288c) (Baker's yeast): FOX2 (Q02207)
